camptothecin biosynthesis

Organisms with evidence: Camptotheca, Camptotheca acuminata, Nothapodytes nimmoniana, Ophiorrhiza japonica, Ophiorrhiza pumila Traceable author statement to experimental support [Asano12]
Source: MetaCyc

Identifier: PWY-6326
Pathway class: Quinoline Alkaloid Biosynthesis
Expected taxonomic range: Camptotheca; Icacinaceae; Nyssaceae; Rubiaceae; Apocynaceae
Expected taxonomic range: cellular organisms
References: PMID 22652243, 19709698

Summary:
Camptothecin (CPT) is a monoterpene indole alkaloid, that was isolated from the Chinese happy tree, Camptotheca acuminata. This compound has drawn considerable interest among drug researchers as it was shown to possess anti-tumor activity. The exact mechanism of anti-cancerous activity has been pinpointed to camptothecin being an inhibitor of topoisomerase 1. Camptothecin inhibits religation of DNA strands that are nicked, by reversibly binding to the cleavable complex. This prevents binding of DNA polymerase and creates a double strand break. Subsequent downstream events are fatal to the cell. Camptothecin is derived biosynthetically from L-tryptophan and secologanine, by the formation of the precursor strictosidine. For camptothecin biosynthesis the key precursor from strictosidine is the formation of strictosamide. It is not clear whether this reaction is catalyzed enzymatically or spontaneously [PMID 19709698].

The last three steps of the pathway also remain speculative, however, there is evidence for both intermediate compounds (pumiloside and deoxypumiloside) in Ophiorrhiza pumila. Moreover, in this species, genetic suppression of the upstream enzymes in this pathway leads to a decrease in the levels of these intermediates. Nevertheless, the complex steps involved and the enzymes required to convert strictosamide to camptothecin have not yet been identified [PMID 22652243].

Reactions in order:
1. 3-α(S)-strictosidine + H2O => strictosamide + CO2 (RXN-10859)
   no enzyme is linked to this step in the database
2. strictosamide + oxygen => strictosamide ketolactam (RXN-19633)
   no enzyme is linked to this step in the database
3. strictosamide ketolactam + oxygen + 2 reduced [NADPH-hemoprotein reductase] => pumiloside + 3 H2O + 2 oxidized [NADPH-hemoprotein reductase] (EC 1.14.14.-; RXN-14030)
   no enzyme is linked to this step in the database
4. pumiloside => deoxypumiloside (RXN-14031)
   no enzyme is linked to this step in the database
5. deoxypumiloside => camptothecin + D-glucopyranose (RXN-14036)
   no enzyme is linked to this step in the database
